The Small Polypeptide Toxin, IbsC (IbsC) Family (TC 1.C.134)
============================================================

Transporter Classification Database family. Class 1: Channels/Pores; subclass 1.C: Pore-Forming Toxins (Proteins and Peptides). 3 transport systems.

1.C.134.1.1  Pore-forming toxic peptide of 19 aas and 1 TMS
  Example: IbsC of E. coli
  Protein: YP_002791255.1 - toxic peptide IbsC - Escherichia coli str. K-12 substr. MG1655

1.C.134.1.2  Type I toxin-antitoxin system, Ibs family toxin of 19 aas and 1 very hydrophobic TMS.
  Example: Toxin of E. coli
  Substrates: inorganic ion
  Protein: WP_114139846.1 - type I toxin-antitoxin system Ibs family toxin - Escherichia coli

1.C.134.1.3  Type I toxin-antitoxin system, toxin of 32 aas and 1 C-terminal TMS.
  Example: Toxin of E. coli
  Protein: RJR55779 - RJR55779.1 type I toxin-antitoxin system Ibs family toxin, partial - Salmonella enterica subsp. enterica serovar Schwarzengrund - 1 TMS